Reaction: Phenylpyruvate + L-Kynurenine <-> Unknown + 4-(2-Aminophenyl)-2,4-dioxobutanoate (SABIO-RK)

Homo sapiens: kynurenine---oxoglutarate transaminase (EC 2.6.1.7), AADAT (Q8N5Z0). Source: Substrate specificity and structure of human aminoadipate aminotransferase/kynurenine aminotransferase II (PMID 18620547).
  Phenylpyruvate + L-Kynurenine => Unknown + 4-(2-Aminophenyl)-2,4-dioxobutanoate; cofactor Pyridoxal phosphate; rate law Michaelis-Menten; recombinant; pH 7.4, 37 °C; kcat/Km(Phenylpyruvate) 2615 M^-1 s^-1, concentration(unknown compound) 0.04 mg/ml, kcat 4.133 ± 0.2167 s^-1, Km(Phenylpyruvate) 0.0018 ± 0.0002 M, concentration(Phenylpyruvate) 0.00047 to 0.06 M, concentration(L-Kynurenine) 0.01 M, concentration(Pyridoxal phosphate) 4e-05 M